MTA3 (metastasis associated 1 family, member 3)
Signalling relations curated in SPIKE. Organism: Homo sapiens.

- Member of: Mi-2/NuRD (complex)
- Upstream: CREB1 activates (+) MTA3 by transcription regulation. CREB1 TF target genes [Sherman 2010, PMID 20864035]
- Interacts with: ESR1 [PMID 18451880]